Signaling pathways for LTM formation upon associative olfactory conditioning of honeybees
Cyclic nucleotide–gated channels, calmodulin, adenylyl cyclase, and calcium/calmodulin-dependent protein kinase II are required for late, but not early, long-term memory formation in the honeybee. Yukihisa Matsumoto, et al. Learn Mem. 2014 May;21(5):272-286. PMC3994501, F9

A model of signaling pathways for LTM formation upon associative olfactory conditioning of honeybees. The model is proposed on the basis of the present findings in honeybees and documented findings in insects. It is based on the assumption that NO acts as a retrograde signal in the CS pathway. CS–US associative trials (CS–US coincidence detection is not shown) lead to an increase of intracellular Ca2+ concentration ([Ca2+]i) via nicotinic acetylcholine (Ach) receptors (NAChRs) () and/or NMDA glutamate (Glu) receptors (NMDARs) () in NO-generating neurons (postsynaptic sites). The increased [Ca2+]i activates the NO synthase (NOS) via Ca2+-calmodulin (CaM), leading to NO generation. In NO-receptive neurons (presynaptic sites), soluble guanylyl cyclase (sGC) is stimulated by NO, thereby generating cGMP from GTP. The NO–cGMP signaling activates, in turn, PKA (cAMP-dependent protein kinase), which is involved in two different pathways: one, induced by a single CS–US pairing, in which cGMP directly activates PKA with a small amount of cAMP (), leading to transcription-independent e-LTM, and another, induced by multiple CS–US pairings, in which cyclic nucleotide-gated (CNG) channels, CaM, and adenylyl cyclase (AC) are involved, and which leads to transcription-dependent l-LTM. The latter requires CaMKII, which, together with PKA, probably activates CREB (cAMP responsive element binding protein). In the case of mushroom bodies, NO-receptive neurons would correspond to projection neuron afferents from the antennal lobes while NO-generating neurons would correspond to Kenyon cells constituting the mushroom bodies. VUMmx1 (ventral unpaired median neuron of the maxillary neuromere 1) is the neuron that mediates reinforcement (sucrose) signaling to olfactory neurons via octopamine (OA) release (). (CS) conditioned stimulus, (US) unconditioned stimulus, (Arg) arginine, (GTP) guanosine triphosphate, (cGMP) cyclic guanosine monophosphate, (ATP) adenosine triphosphate, (cAMP) cyclic adenosine monophosphate, (PLC) phospholipase C, (AmOA1) octopamine receptor of the honeybee, (OAR) octopamine receptor, (Gs) family of G proteins that stimulate AC, (Gq) family of G proteins that stimulate PLC, (R) ribosome.

Possible Homo sapiens genes, matched automatically to the figure's text: CA11, CS, CAT, ICA1
Possible Mus musculus genes, matched automatically to the figure's text: Cs, Cat, Ica1, us
